# (S)-2-Acetolactate + Acceptor <=> Diacetyl + CO2 + Reduced acceptor
KEGG reaction R10506

## Equation
(S)-2-Acetolactate + Acceptor <=> Diacetyl + CO2 + Reduced acceptor

## Compounds
- CO2 (C00011, CO2)
- Acceptor (C00028)
- Reduced acceptor (C00030)
- Diacetyl (C00741, C4H6O2)
- (S)-2-Acetolactate (C06010, C5H8O4)

## Substrate-product pairs
- Diacetyl / (S)-2-Acetolactate (RC03178)

## Pathways
- Butanoate metabolism (map00650)
- Biosynthesis of secondary metabolites (map01110)

## Comment
- non-enzymatic
- flavin, nicotinamide and quinone coenzymes act as acceptor
